Pathway figure: Temporal Order of Genetic and Pathway Alterations in Tumorigenesis
Paper: The Temporal Order of Genetic and Pathway Alterations in Tumorigenesis. Moritz Gerstung, et al. PLoS One. 2011;6(11):e27136. PMC3206070, Figure 2
Candidate Homo sapiens genes, from OCR of the figure and alias matching: APC, TP53, KRAS, EVC2, TCF7L2, EPHA3, SMAD4, CDKN2A, PXDN, TGFBR2, EGFR, IDH1, PTEN, PIK3CA, RB1

Caption: (A), pancreatic cancer (B), and primary glioblastoma (C). Each edge in the graph denotes an order constraint on the accumulation of alterations. The two values labeling each edge and separated by a slash denote relative frequencies of occurrence of the order constraint in permutation and bootstrap samples, respectively. The estimated yearly accumulation rates are given below the gene name at each node of the graph. The color of a node reflects the frequency of the alteration (dark green 100% to dark red 0%). Nodes labeled with white font have frequencies of exactly 100% or 0% and were not considered for the statistical analysis.
